CTP biosynthesis via de novo pathway in Xanthomonas campestris pv. campestris (strain B100)

Class: Pyrimidine metabolism

Sub-pathway: CTP from UDP
Step 2 of 2: CTP synthase, gene pyrG (xcc-b100_2562), UniProt B0RUK3, EC 6.3.4.2
  UTP + L-glutamine + ATP + H2O = CTP + L-glutamate + ADP + phosphate + 2 H(+) [RHEA:26426]
  L-glutamine + H2O = L-glutamate + NH4(+) [RHEA:15889]
  UTP + NH4(+) + ATP = CTP + ADP + phosphate + 2 H(+) [RHEA:16597]
  Regulation: Allosterically activated by GTP, when glutamine is the substrate; GTP has no effect on the reaction when ammonia is the substrate. The allosteric effector GTP functions by stabilizing the protein conformation that binds the tetrahedral intermediate(s) formed during glutamine hydrolysis. Inhibited by the product CTP, via allosteric rather than competitive inhibition.
  Evidence for the pathway: by sequence model
